EC 2.8.2.10: Renilla-luciferin sulfotransferase

Other names: luciferin sulfotransferase
Class: Transferases (EC 2.-.-.-) > Transferring sulfur-containing groups (EC 2.8.-.-) > Sulfotransferases (EC 2.8.2.-)
Reaction catalysed:
- coelenterazine h + 3'-phosphoadenylyl sulfate = luciferyl sulfate + adenosine 3',5'-bisphosphate + H(+)
Rhea reactions: coelenterazine h + 3'-phosphoadenylyl sulfate = luciferyl sulfate + adenosine 3',5'-bisphosphate + H(+) (RHEA:20481)
Comments:
- The product may be identical with Watasenia luciferin.
